Glutamic Acid (part 2 of 2)
Mus musculus, Comparative Toxicogenomics Database, MeSH D018698

- gastrodin inhibits the reaction [Glutamic Acid results in decreased cellular metabolic process], in Hippocampus, Neurons, Cell Line (PMID 31698019)
- Glutamic Acid results in decreased cellular metabolic process, in Neurons, Cell Line, Tumor (PMID 27654887)
- Glutamic Acid results in decreased cellular metabolic process, in Hippocampus, Cell Line (PMID 31299294)
- Glutamic Acid results in decreased cellular metabolic process, in Hippocampus, Neurons, Cell Line, Transformed (PMID 22971837, 25047048, 37777167)
- Glutamic Acid results in decreased cellular metabolic process, in Hippocampus, Neurons, Cell Line (PMID 31698019)
- Glutamic Acid results in decreased cellular metabolic process, in Hippocampus, Cell Line, Transformed (PMID 26447207)
- Glutamic Acid results in decreased cellular metabolic process, in Fetus, Mesencephalon, Cells, Cultured (PMID 27654887)
- Glutamic Acid results in decreased cellular metabolic process, in Hippocampus, Cells (PMID 36878458)
- Glutamic Acid results in decreased cellular metabolic process, in Prefrontal Cortex, Cells (PMID 36878458)
- Guanosine inhibits the reaction [Glutamic Acid results in decreased cellular metabolic process], in Hippocampus, Cells (PMID 36878458)
- Guanosine inhibits the reaction [Glutamic Acid results in decreased cellular metabolic process], in Prefrontal Cortex, Cells (PMID 36878458)
- Guanosine promotes the reaction [Ketamine inhibits the reaction [Glutamic Acid results in decreased cellular metabolic process]], in Prefrontal Cortex, Cells (PMID 36878458)
- Guanosine promotes the reaction [Ketamine inhibits the reaction [Glutamic Acid results in decreased cellular metabolic process]], in Hippocampus, Cells (PMID 36878458)
- Ketamine inhibits the reaction [Glutamic Acid results in decreased cellular metabolic process], in Hippocampus, Cells (PMID 36878458)
- Ketamine inhibits the reaction [Glutamic Acid results in decreased cellular metabolic process], in Prefrontal Cortex, Cells (PMID 36878458)
- Ketamine promotes the reaction [Guanosine inhibits the reaction [Glutamic Acid results in decreased cellular metabolic process]], in Hippocampus, Cells (PMID 36878458)
- Ketamine promotes the reaction [Guanosine inhibits the reaction [Glutamic Acid results in decreased cellular metabolic process]], in Prefrontal Cortex, Cells (PMID 36878458)
- liproxstatin-1 inhibits the reaction [Glutamic Acid results in decreased cellular metabolic process], in Hippocampus, Neurons, Cell Line (PMID 31698019)
- macrosphelide B inhibits the reaction [Glutamic Acid results in decreased cellular metabolic process], in Hippocampus, Neurons, Cell Line, Transformed (PMID 37777167)
- NFE2L2 protein affects the reaction [macrosphelide B inhibits the reaction [Glutamic Acid results in decreased cellular metabolic process]], in Hippocampus, Neurons, Cell Line, Transformed (PMID 37777167)
- tin protoporphyrin IX inhibits the reaction [macrosphelide B inhibits the reaction [Glutamic Acid results in decreased cellular metabolic process]], in Hippocampus, Neurons, Cell Line, Transformed (PMID 37777167)
- TRPM4 protein affects the reaction [Glutamic Acid results in decreased cellular metabolic process], in Hippocampus, Neurons, Cell Line, Transformed (PMID 25047048)
- VCE-003 inhibits the reaction [Glutamic Acid results in decreased cellular metabolic process], in Hippocampus, Neurons, Cell Line, Transformed (PMID 22971837)
- YWHAG protein affects the reaction [Glutamic Acid results in decreased cellular metabolic process], in Hippocampus, Neurons, Cell Line, Transformed (PMID 25047048)
- [bisphenol AF affects cellular response to xenobiotic stimulus] which results in increased abundance of Glutamic Acid, in Liver (PMID 30145421)
- [bisphenol S affects cellular response to xenobiotic stimulus] which results in increased abundance of Glutamic Acid, in Liver (PMID 30145421)
- anandamide inhibits the reaction [Glutamic Acid results in increased ferroptosis], in Hippocampus, Neurons, Cell Line (PMID 31104297)
- arvanil promotes the reaction [Glutamic Acid results in increased ferroptosis], in Hippocampus, Neurons, Cell Line (PMID 31104297)
- cannabichromene inhibits the reaction [Glutamic Acid results in increased ferroptosis], in Hippocampus, Neurons, Cell Line (PMID 31104297)
- Cannabidiol inhibits the reaction [Glutamic Acid results in increased ferroptosis], in Hippocampus, Neurons, Cell Line (PMID 31104297)
- cannabidivarin inhibits the reaction [Glutamic Acid results in increased ferroptosis], in Hippocampus, Neurons, Cell Line (PMID 31104297)
- cannabigerol inhibits the reaction [Glutamic Acid results in increased ferroptosis], in Hippocampus, Neurons, Cell Line (PMID 31104297)
- Cannabinol inhibits the reaction [Glutamic Acid results in increased ferroptosis], in Hippocampus, Neurons, Cell Line (PMID 31104297)
- delta-8-tetrahydrocannabinol inhibits the reaction [Glutamic Acid results in increased ferroptosis], in Hippocampus, Neurons, Cell Line (PMID 31104297)
- delta(9)-tetrahydrocannabinolic acid inhibits the reaction [Glutamic Acid results in increased ferroptosis], in Hippocampus, Neurons, Cell Line (PMID 31104297)
- Glutamic Acid results in increased ferroptosis, in Hippocampus, Neurons, Cell Line (PMID 31104297)
- glyceryl 2-arachidonate promotes the reaction [Glutamic Acid results in increased ferroptosis], in Hippocampus, Neurons, Cell Line (PMID 31104297)
- N-(4-hydroxyphenyl)arachidonylamide inhibits the reaction [Glutamic Acid results in increased ferroptosis], in Hippocampus, Neurons, Cell Line (PMID 31104297)
- 1-pentyl-3-(1-naphthoyl)indole promotes the reaction [[Ethanol affects glutamate metabolic process] which results in decreased abundance of Glutamic Acid], in Cerebellum, Extracellular Matrix (PMID 33068620)
- [Amphetamine affects glutamate metabolic process] which results in decreased abundance of Glutamic Acid, in Hippocampus (PMID 31729632)
- [Amphetamine affects glutamate metabolic process] which results in decreased abundance of Glutamic Acid, in Corpus Striatum (PMID 31729632)
- [bisphenol A affects glutamate metabolic process] which results in increased abundance of Glutamic Acid, in Cholinergic Neurons, Cell Line (PMID 37372067)
- [butachlor affects glutamate metabolic process] which results in increased abundance of Glutamic Acid, in Serum (PMID 34351278)
- [Cisplatin affects glutamate metabolic process] which affects the abundance of Glutamic Acid, in Serum (PMID 36100043)
- [decabromodiphenyl ethane affects glutamate metabolic process] which results in increased abundance of Glutamic Acid, in Liver (PMID 35817173)
- [[DISC1 protein affects the susceptibility to Dronabinol] which affects glutamate metabolic process] which affects the abundance of Glutamic Acid, in Hippocampus (PMID 30219209)
- [[DISC1 protein affects the susceptibility to Dronabinol] which affects glutamate metabolic process] which affects the secretion of Glutamic Acid, in Astrocytes, Cells, Cultured (PMID 30219209)
- [Doxorubicin affects glutamate metabolic process] which results in increased abundance of Glutamic Acid, in Kidney (PMID 36100043)
- [Doxorubicin affects glutamate metabolic process] which results in increased abundance of Glutamic Acid, in Lung (PMID 36100043)
- [Endosulfan affects glutamate metabolic process] which results in decreased abundance of Glutamic Acid, in Testis (PMID 30502743)
- [Endosulfan affects glutamate metabolic process] which results in decreased abundance of Glutamic Acid, in Serum (PMID 30502743)
- [endosulfan sulfate affects glutamate metabolic process] which results in decreased abundance of Glutamic Acid, in Serum (PMID 30502743)
- [Ethanol affects glutamate metabolic process] which results in decreased abundance of Glutamic Acid, in Cerebellum, Extracellular Matrix (PMID 33068620)
- [[Ethanol affects motor behavior] which affects glutamate metabolic process] which results in decreased abundance of Glutamic Acid, in Cerebellum, Extracellular Space (PMID 33068620)
- [furan affects glutamate metabolic process] which results in increased abundance of Glutamic Acid, in Liver (PMID 34450210)
- HDAC2 protein affects the reaction [[bisphenol A affects glutamate metabolic process] which results in increased abundance of Glutamic Acid], in Cholinergic Neurons, Cell Line (PMID 37372067)
- [Hydrogen Sulfide affects glutamate metabolic process] which results in decreased abundance of Glutamic Acid, in Brain Stem (PMID 36610655)
- [ITPR3 mutant form affects glutamate metabolic process] which results in decreased abundance of Glutamic Acid, in Hippocampus (PMID 32853769)
- [ITPR3 mutant form affects glutamate metabolic process] which results in increased abundance of Glutamic Acid, in Serum (PMID 32853769)
- [Methamphetamine affects glutamate metabolic process] which results in increased abundance of Glutamic Acid, in Ventral Tegmental Area (PMID 32203791)
- [Methamphetamine affects glutamate metabolic process] which results in increased abundance of Glutamic Acid, in Nucleus Accumbens (PMID 32203791)
- N-(2-cyclohexyloxy-4-nitrophenyl)methanesulfonamide inhibits the reaction [[[DISC1 protein affects the susceptibility to Dronabinol] which affects glutamate metabolic process] which affects the secretion of Glutamic Acid], in Astrocytes, Cells, Cultured (PMID 30219209)
- [neodymium oxide affects glutamate metabolic process] which results in increased abundance of Glutamic Acid, in Hippocampus (PMID 33938091)
- [penconazole affects glutamate metabolic process] which results in increased abundance of Glutamic Acid, in Liver (PMID 31733957)
- [perfluorooctane sulfonic acid affects glutamate metabolic process] which results in increased abundance of Glutamic Acid, in Hippocampus (PMID 32861761)
- rhodioloside inhibits the reaction [[furan affects glutamate metabolic process] which results in increased abundance of Glutamic Acid], in Liver (PMID 34450210)
- (3R)-((2,3-dihydro-5-methyl-3-((4-morpholinyl)methyl)pyrrolo-(1,2,3-de)-1,4-benzoxazin-6-yl)(1-naphthalenyl))methanone inhibits the reaction [[amyloid beta-protein (25-35) results in increased glutamate secretion] which results in increased secretion of Glutamic Acid], in Hippocampus, Astrocytes (PMID 27757991)
- (3R)-((2,3-dihydro-5-methyl-3-((4-morpholinyl)methyl)pyrrolo-(1,2,3-de)-1,4-benzoxazin-6-yl)(1-naphthalenyl))methanone inhibits the reaction [[glyceryl 2-arachidonate results in increased glutamate secretion] which results in increased secretion of Glutamic Acid], in Hippocampus, Astrocytes (PMID 27757991)
- (3R)-((2,3-dihydro-5-methyl-3-((4-morpholinyl)methyl)pyrrolo-(1,2,3-de)-1,4-benzoxazin-6-yl)(1-naphthalenyl))methanone inhibits the reaction [[methanandamide results in increased glutamate secretion] which results in increased secretion of Glutamic Acid], in Hippocampus, Astrocytes (PMID 27757991)
- [amyloid beta-protein (25-35) results in increased glutamate secretion] which results in increased secretion of Glutamic Acid, in Hippocampus, Astrocytes (PMID 27757991)
- GJA1 protein modified form inhibits the reaction [[amyloid beta-protein (25-35) results in increased glutamate secretion] which results in increased secretion of Glutamic Acid], in Hippocampus, Astrocytes (PMID 27757991)
- Glutamic Acid affects glutathione biosynthetic process, in Hippocampus, Cell Line, Intracellular Space (PMID 31299294)
- [Glutamic Acid affects glutathione biosynthetic process] which results in decreased abundance of Glutathione, in Hippocampus, Cell Line, Intracellular Space (PMID 31299294)
- gastrodin inhibits the reaction [[Glutamic Acid affects glutathione metabolic process] which results in decreased abundance of Glutathione], in Hippocampus, Neurons, Cell Line (PMID 31698019)
- Glutamic Acid affects glutathione metabolic process, in Hippocampus, Neurons, Cell Line (PMID 31698019)
- [Glutamic Acid affects glutathione metabolic process] which results in decreased abundance of Glutathione, in Hippocampus, Neurons, Cell Line (PMID 31698019)
- gastrodin inhibits the reaction [Glutamic Acid results in decreased glutathione peroxidase activity], in Hippocampus, Neurons, Cell Line (PMID 31698019)
- Glutamic Acid results in decreased glutathione peroxidase activity, in Hippocampus, Neurons, Cell Line (PMID 31698019)
- gastrodin inhibits the reaction [[Glutamic Acid affects lipid catabolic process] which results in increased abundance of Malondialdehyde], in Hippocampus, Neurons, Cell Line (PMID 31698019)
- Glutamic Acid affects lipid catabolic process, in Hippocampus, Neurons, Cell Line (PMID 31698019)
- [Glutamic Acid affects lipid catabolic process] which results in increased abundance of Malondialdehyde, in Hippocampus, Neurons, Cell Line (PMID 31698019)
- [2-chloroethyl ethyl sulfide affects metabolic process] which results in increased abundance of Glutamic Acid, in Plasma (PMID 34534560)
- Dronabinol inhibits the reaction [Glutamic Acid results in increased mitochondrial depolarization], in Fetus, Mesencephalon, Cells, Cultured, Mitochondria (PMID 27654887)
- Glutamic Acid results in increased mitochondrial depolarization, in Fetus, Mesencephalon, Cells, Cultured, Mitochondria (PMID 27654887)
- aptiganel inhibits the reaction [Glutamic Acid results in increased negative regulation of neuron projection arborization], in Cell Line, Tumor, Neurites (PMID 16352620)
- brilliant blue promotes the reaction [Glutamic Acid results in increased negative regulation of neuron projection arborization], in Cell Line, Tumor, Neurites (PMID 16352620)
- Glutamic Acid results in increased negative regulation of neuron projection arborization, in Cell Line, Tumor, Neurites (PMID 16352620)
- gastrodin inhibits the reaction [Glutamic Acid affects neuron cellular homeostasis], in Hippocampus, Neurons, Cell Line (PMID 31698019)
- Glutamic Acid affects neuron cellular homeostasis, in Hippocampus, Neurons, Cell Line (PMID 31698019)
- Dronabinol inhibits the reaction [Glutamic Acid results in decreased neuron death], in Fetus, Mesencephalon, Dopaminergic Neurons, Cells, Cultured (PMID 27654887)
- Glutamic Acid results in decreased neuron death, in Fetus, Mesencephalon, Dopaminergic Neurons, Cells, Cultured (PMID 27654887)
- Rimonabant inhibits the reaction [Dronabinol inhibits the reaction [Glutamic Acid results in decreased neuron death]], in Fetus, Mesencephalon, Dopaminergic Neurons, Cells, Cultured (PMID 27654887)
- Dronabinol inhibits the reaction [Glutamic Acid results in decreased neuron projection development], in Fetus, Mesencephalon, Dopaminergic Neurons, Cells, Cultured (PMID 27654887)
- Glutamic Acid results in decreased neuron projection development, in Fetus, Mesencephalon, Dopaminergic Neurons, Cells, Cultured (PMID 27654887)
- [bisphenol A affects neurotransmitter metabolic process] which results in increased abundance of Glutamic Acid, in Hippocampus (PMID 32027964)
- [neodymium oxide affects neurotransmitter metabolic process] which results in increased abundance of Glutamic Acid, in Hippocampus (PMID 33938091)
- Glutamic Acid results in increased positive regulation of cytosolic calcium ion concentration, in Hippocampus, Neurons, Cells, Cultured (PMID 29177809)
- hexabromocyclododecane inhibits the reaction [Glutamic Acid results in increased positive regulation of cytosolic calcium ion concentration], in Hippocampus, Neurons, Cells, Cultured (PMID 29177809)
- 7-oxozeanol inhibits the reaction [[[TNF protein co-treated with Glutamic Acid] results in increased activity of MAP3K7 protein] which results in increased positive regulation of neuron death], in Embryo, Mammalian, Brain, Neurons (PMID 36912451)
- [[TNF protein co-treated with Glutamic Acid] results in increased activity of MAP3K7 protein] which results in increased positive regulation of neuron death, in Embryo, Mammalian, Brain, Neurons (PMID 36912451)
- 3-cyano-N-(1,3-diphenyl-1H-pyrazol-5-yl)benzamide inhibits the reaction [Glutamic Acid results in decreased postsynaptic density protein 95 clustering], in Embryo, Mammalian, Corpus Striatum, Neurons, Cells, Cultured (PMID 27543109)
- [6-methyl-2-(phenylethynyl)pyridine co-treated with JZL 184] inhibits the reaction [3-cyano-N-(1,3-diphenyl-1H-pyrazol-5-yl)benzamide inhibits the reaction [Glutamic Acid results in decreased postsynaptic density protein 95 clustering]], in Embryo, Mammalian, Corpus Striatum, Neurons, Cells, Cultured (PMID 27543109)
- 6-methyl-2-(phenylethynyl)pyridine inhibits the reaction [3-cyano-N-(1,3-diphenyl-1H-pyrazol-5-yl)benzamide inhibits the reaction [Glutamic Acid results in decreased postsynaptic density protein 95 clustering]], in Embryo, Mammalian, Corpus Striatum, Neurons, Cells, Cultured (PMID 27543109)
- [AM 251 co-treated with JZL 184] inhibits the reaction [3-cyano-N-(1,3-diphenyl-1H-pyrazol-5-yl)benzamide inhibits the reaction [Glutamic Acid results in decreased postsynaptic density protein 95 clustering]], in Embryo, Mammalian, Corpus Striatum, Neurons, Cells, Cultured (PMID 27543109)
- AM 251 inhibits the reaction [3-cyano-N-(1,3-diphenyl-1H-pyrazol-5-yl)benzamide inhibits the reaction [Glutamic Acid results in decreased postsynaptic density protein 95 clustering]], in Embryo, Mammalian, Corpus Striatum, Neurons, Cells, Cultured (PMID 27543109)
- Glutamic Acid results in decreased postsynaptic density protein 95 clustering, in Embryo, Mammalian, Corpus Striatum, Neurons, Cells, Cultured (PMID 27543109)
- [3-cyano-N-(1,3-diphenyl-1H-pyrazol-5-yl)benzamide co-treated with 6-methyl-2-(phenylethynyl)pyridine co-treated with Glutamic Acid] results in decreased protein localization to presynaptic membrane, in Embryo, Mammalian, Corpus Striatum, Neurons, Cells, Cultured (PMID 27543109)
- [3-cyano-N-(1,3-diphenyl-1H-pyrazol-5-yl)benzamide co-treated with AM 251 co-treated with Glutamic Acid] results in decreased protein localization to presynaptic membrane, in Embryo, Mammalian, Corpus Striatum, Neurons, Cells, Cultured (PMID 27543109)
- [3-cyano-N-(1,3-diphenyl-1H-pyrazol-5-yl)benzamide co-treated with Glutamic Acid] results in decreased protein localization to presynaptic membrane, in Embryo, Mammalian, Corpus Striatum, Neurons, Cells, Cultured (PMID 27543109)
- Glutamic Acid results in decreased protein localization to presynaptic membrane, in Embryo, Mammalian, Corpus Striatum, Neurons, Cells, Cultured (PMID 27543109)
- [JZL 184 co-treated with 6-methyl-2-(phenylethynyl)pyridine] inhibits the reaction [Glutamic Acid results in decreased protein localization to presynaptic membrane], in Embryo, Mammalian, Corpus Striatum, Neurons, Cells, Cultured (PMID 27543109)
- [JZL 184 co-treated with AM 251 co-treated with Glutamic Acid] results in decreased protein localization to presynaptic membrane, in Embryo, Mammalian, Corpus Striatum, Neurons, Cells, Cultured (PMID 27543109)
- JZL 184 inhibits the reaction [Glutamic Acid results in decreased protein localization to presynaptic membrane], in Embryo, Mammalian, Corpus Striatum, Neurons, Cells, Cultured (PMID 27543109)
- artepillin C inhibits the reaction [Glutamic Acid results in increased reactive oxygen species biosynthetic process], in Hippocampus, Cell Line, Intracellular Space (PMID 31299294)
- Glutamic Acid results in increased reactive oxygen species biosynthetic process, in Hippocampus, Cell Line, Intracellular Space (PMID 31299294)
- kaempferide inhibits the reaction [Glutamic Acid results in increased reactive oxygen species biosynthetic process], in Hippocampus, Cell Line, Intracellular Space (PMID 31299294)
- kaempferol inhibits the reaction [Glutamic Acid results in increased reactive oxygen species biosynthetic process], in Hippocampus, Cell Line, Intracellular Space (PMID 31299294)
- Acetylcysteine inhibits the reaction [[Glutamic Acid affects reactive oxygen species metabolic process] which results in increased abundance of Reactive Oxygen Species], in Hippocampus, Neurons, Cell Line, Transformed (PMID 37777167)
- gastrodin inhibits the reaction [[Glutamic Acid affects reactive oxygen species metabolic process] which results in increased abundance of Reactive Oxygen Species], in Hippocampus, Neurons, Cell Line (PMID 31698019)
- Glutamic Acid affects reactive oxygen species metabolic process, in Hippocampus, Neurons, Cell Line (PMID 31698019)
- Glutamic Acid affects reactive oxygen species metabolic process, in Hippocampus, Cell Line, Transformed (PMID 26447207)
- Glutamic Acid affects reactive oxygen species metabolic process, in Hippocampus, Neurons, Cell Line, Transformed (PMID 37777167)
- [Glutamic Acid affects reactive oxygen species metabolic process] which results in increased abundance of Reactive Oxygen Species, in Hippocampus, Neurons, Cell Line (PMID 31698019)
- [Glutamic Acid affects reactive oxygen species metabolic process] which results in increased abundance of Reactive Oxygen Species, in Hippocampus, Cell Line, Transformed (PMID 26447207)
- [Glutamic Acid affects reactive oxygen species metabolic process] which results in increased abundance of Reactive Oxygen Species, in Hippocampus, Neurons, Cell Line, Transformed (PMID 37777167)
- macrosphelide B inhibits the reaction [[Glutamic Acid affects reactive oxygen species metabolic process] which results in increased abundance of Reactive Oxygen Species], in Hippocampus, Neurons, Cell Line, Transformed (PMID 37777167)
- PRDX6 protein inhibits the reaction [[Glutamic Acid affects reactive oxygen species metabolic process] which results in increased abundance of Reactive Oxygen Species], in Hippocampus, Cell Line, Transformed (PMID 26447207)
- [triptolide affects regulation of metabolic process] which results in increased abundance of Glutamic Acid, in Liver (PMID 32835833)
- [diosbulbin B results in increased response to chemical] which results in decreased abundance of Glutamic Acid, in Liver (PMID 32148032)
- artepillin C inhibits the reaction [Glutamic Acid results in increased superoxide anion generation], in Hippocampus, Cell Line, Mitochondria (PMID 31299294)
- Glutamic Acid affects superoxide anion generation, in Neurons, Cell Line, Tumor (PMID 27654887)
- [Glutamic Acid affects superoxide anion generation] which results in increased abundance of Superoxides, in Neurons, Cell Line, Tumor (PMID 27654887)
- Glutamic Acid results in increased superoxide anion generation, in Hippocampus, Cell Line, Mitochondria (PMID 31299294)
- kaempferol inhibits the reaction [Glutamic Acid results in increased superoxide anion generation], in Hippocampus, Cell Line, Mitochondria (PMID 31299294)
- gastrodin inhibits the reaction [Glutamic Acid results in decreased superoxide dismutase activity], in Hippocampus, Neurons, Cell Line (PMID 31698019)
- Glutamic Acid results in decreased superoxide dismutase activity, in Hippocampus, Neurons, Cell Line (PMID 31698019)
